Adam4 (MGI:MGI:104731)
Organism: Mus musculus
Type: Gene Ontology causal activity model

Other statements:
- Adam4 (located in external side of plasma membrane) [direct assay: PMID 19129510]
- Adam4 (located in sperm head plasma membrane) [direct assay: PMID 19129510]